Reaction: S-adenosyl-L-homocysteine (MNXM1102167) + H(+) (MNXM1) + 23S-rRNA-5-methyluracil747 (MNXM728425) = S-adenosyl-L-methionine (MNXM1363767) + a uracil747 in 23S rRNA (MNXM14414)
Mass and charge balanced.
Compounds:
- S-adenosyl-L-homocysteine (MNXM1102167; chebi:57856), C14H20N6O5S, charge 0, SMILES NC1=NC=NC2=C1N=CN2[C@@H]1O[C@H](CSCC[C@H]([NH3+])C(=O)[O-])[C@@H](O)[C@H]1O
- H(+) (MNXM1; mnx:PROTON), H, charge 1, SMILES [H+]
- 23S-rRNA-5-methyluracil747 (MNXM728425; seedM:cpd21938), C10H12N2O12P2*2, charge -2, SMILES [*]OP(=O)([O-])OC[C@H]1O[C@@H](N2C=C(C)C(=O)NC2=O)[C@H](O)[C@@H]1OP(=O)([O-])O[*]
- S-adenosyl-L-methionine (MNXM1363767; chebi:59789), C15H23N6O5S, charge 1, SMILES C[S+](CC[C@H]([NH3+])C(=O)[O-])C[C@H]1O[C@@H](N2C=NC3=C2N=CN=C3N)[C@H](O)[C@@H]1O
- a uracil747 in 23S rRNA (MNXM14414; metacycM:23S-rRNA-uracil-747), C9H10N2O12P2*2, charge -2, SMILES [*]OP(=O)([O-])OC[C@H]1O[C@@H](N2C=CC(=O)NC2=O)[C@H](O)[C@@H]1OP(=O)([O-])O[*]

The same reaction in each source database:
- ModelSEED: S-Adenosyl-L-methionine + 23S-rRNA-uracil-747 = S-Adenosyl-homocysteine + H+ + 23S-rRNA-5-methyluracil747

Names: 23S rRNA (uracil747-C5)-methyltransferase; RNA uridine methyltransferase B; RXN-11600.c; RumB; S-adenosyl-L-methionine:23S rRNA (uracil747-C5)-methyltransferase; YbjF; 23S rRNA (uracil(747)-C(5))-methyltransferase
EC numbers: 2.1.1.189 (23S rRNA (uracil(747)-C(5))-methyltransferase)
Source identifiers: ModelSEED rxn21982
MetaNetX MNXR176104
